Relations of Homo sapiens MLLT1 in Comparative Toxicogenomics Database, through Pathway Commons

MLLT1 is affected by 2,3,7,8-tetrachlorodibenzodioxine [PMID 26159488]; 4,4'-sulfonyldiphenol [PMID 31601247]; Aflatoxin B2 alpha [PMID 30157460]; Arsenic [PMID 25304211]; FR900359 [PMID 37730182]; Lactic Acid [PMID 30851411]; Resveratrol [PMID 23557933]; aflatoxin B1 [PMID 30157460]; atrazine [PMID 22378314]; bisphenol A [PMID 25047013, 25181051, 34947998]; butanal [PMID 26079696]; cisplatin [PMID 27594783]; copper(II) sulfate [PMID 19549813]; coumarin [PMID 35688186]; dicrotophos [PMID 28302478]; doxorubicin [PMID 29803840]; endosulfan [PMID 26159488]; fulvestrant [PMID 31601247]; ribonucleotide.